N-acetylmuramate degradation in Escherichia coli O157:H7

Class: Amino-sugar metabolism

Member: N-acetylmuramic acid 6-phosphate etherase, gene murQ (Z3693), UniProt Q8XBJ2, EC 4.2.1.126
  N-acetyl-D-muramate 6-phosphate + H2O = N-acetyl-D-glucosamine 6-phosphate + (R)-lactate [RHEA:26410]
  Function: Specifically catalyzes the cleavage of the D-lactyl ether substituent of MurNAc 6-phosphate, producing GlcNAc 6-phosphate and D-lactate. Together with AnmK, is also required for the utilization of anhydro-N-acetylmuramic acid (anhMurNAc) either imported from the medium or derived from its own cell wall murein, and thus plays a role in cell wall recycling.
  Evidence for the pathway: by sequence model
Regulator: HTH-type transcriptional regulator MurR, gene murR (Z3692), UniProt Q8XBJ3
  Function: Represses the expression of the murPQ operon involved in the uptake and degradation of N-acetylmuramic acid (MurNAc). Binds to two adjacent inverted repeats within the operator region. MurNAc 6-phosphate, the substrate of MurQ, is the specific inducer that weakens binding of MurR to the operator.
